Cwc15: innate immunity interactions
Curated in InnateDB. Organism: Mus musculus.

- Stat4 interacts with Cwc15 (transcriptional regulation; Cwc15 dna). chromatin immunoprecipitation array, CD4-positive helper T cell, PMID 19710469